MIBiG BGC0003019: Benenodin-1

Organism: Asticcacaulis benevestitus DSM 16100 (NCBI taxon 1121022)
Biosynthetic class: ribosomal, RiPP (RiPP type Lasso peptide; precursor peptide benA, core GVGFGRPDSILTQEQAKPMGLDRD; other crosslink between residues 1 and 8)
Locus: AWGB01000012.1, positions 78529-88745. Evidence linking the locus to the compound: Heterologous expression [doi:10.1021/jacs.7b04830]
Annotation: completeness complete, quality medium, entry pending.

Compounds
- Benenodin-1: class Macrocyclic; structure evidence: NMR [doi:10.1021/jacs.7b04830]; Mass spectrometry [doi:10.1021/jacs.7b04830]

Genes, in cluster order
- ABENE_08060 (ESQ92582.1; 281 aa, + strand): hypothetical protein. predicted role: regulatory
- ABENE_08065 (ESQ92583.1; 319 aa, + strand): hypothetical protein
- ABENE_08070 (ESQ92584.1; 846 aa, + strand): hypothetical protein. predicted role: transport
- ABENE_08075 (ESQ92585.1; 706 aa, + strand): hypothetical protein. predicted role: biosynthetic, additional; domains Peptidase_S9
- BenC (ABENE_08080, ESQ92586.1; 589 aa, - strand): Lasso cyclase. predicted role: biosynthetic; domains Asn_synthase
- BenB (ABENE_08085, ESQ92587.1; 225 aa, - strand): Lasso peptidase-RRE fusion. predicted role: biosynthetic; domains Lasso_Fused_RRE, PF13471
- benA (ABENE_08090, ESQ92588.1; 45 aa, - strand): hypothetical protein
- ABENE_08095 (ESQ92589.1; 216 aa, - strand): hypothetical protein

References: doi:10.1021/jacs.7b04830